Curated chemical-gene interactions, Comparative Toxicogenomics Database
Organism: Meriones unguiculatus

Interactions in context:
- the compound binds to and results in decreased activity of TACR3 protein (PMID 18930726)

Effects on cell and tissue processes:
- the compound inhibits the reaction [senktide results in increased positive regulation of locomotion involved in locomotory behavior], in Brain (PMID 18930726)

Compound: SR 142801 (MeSH C091554)
